Ubiquinone biosynthesis: steps and enzymes across species

Class: Cofactor biosynthesis. Curated in 458 organisms.

Members:
- Ubiquinone/menaquinone biosynthesis C-methyltransferase UbiE (EC 2.1.1.163, 2.1.1.201), 269 proteins: a 2-demethylmenaquinol + S-adenosyl-L-methionine = a menaquinol + S-adenosyl-L-homocysteine + H(+); a 2-methoxy-6-(all-trans-polyprenyl)benzene-1,4-diol + S-adenosyl-L-methionine = a 5-methoxy-2-methyl-3-(all-trans-polyprenyl)benzene-1,4-diol + S-adenosyl-L-homocysteine + H(+)
- Ubiquinone biosynthesis O-methyltransferase (EC 2.1.1.222, 2.1.1.64), 244 proteins: a 3-demethylubiquinol + S-adenosyl-L-methionine = a ubiquinol + S-adenosyl-L-homocysteine + H(+); a 3-(all-trans-polyprenyl)benzene-1,2-diol + S-adenosyl-L-methionine = a 2-methoxy-6-(all-trans-polyprenyl)phenol + S-adenosyl-L-homocysteine + H(+)
- 4-hydroxybenzoate octaprenyltransferase (EC 2.5.1.39), 224 proteins: all-trans-octaprenyl diphosphate + 4-hydroxybenzoate = 4-hydroxy-3-(all-trans-octaprenyl)benzoate + diphosphate
- 3-octaprenyl-4-hydroxybenzoate carboxy-lyase (EC 4.1.1.98), 145 proteins: a 4-hydroxy-3-(all-trans-polyprenyl)benzoate + H(+) = a 2-(all-trans-polyprenyl)phenol + CO2
- 3-demethoxyubiquinol 3-hydroxylase (EC 1.14.99.60), 115 proteins: a 5-methoxy-2-methyl-3-(all-trans-polyprenyl)benzene-1,4-diol + AH2 + O2 = a 3-demethylubiquinol + A + H2O
- Probable chorismate pyruvate-lyase (EC 4.1.3.40), 73 proteins: chorismate = 4-hydroxybenzoate + pyruvate
- Chorismate pyruvate-lyase (EC 4.1.3.40), 65 proteins: chorismate = 4-hydroxybenzoate + pyruvate
- Ubiquinone biosynthesis protein COQ4, mitochondrial (EC 4.1.1.130), 41 proteins: a 4-hydroxy-3-methoxy-5-(all-trans-polyprenyl)benzoate + H(+) = a 2-methoxy-6-(all-trans-polyprenyl)phenol + CO2
- Ubiquinone biosynthesis protein COQ4 homolog, mitochondrial (EC 4.1.1.130), 36 proteins: a 4-hydroxy-3-methoxy-5-(all-trans-polyprenyl)benzoate + H(+) = a 2-methoxy-6-(all-trans-polyprenyl)phenol + CO2
- Ubiquinone biosynthesis protein coq4, mitochondrial (EC 4.1.1.130), 17 proteins: a 4-hydroxy-3-methoxy-5-(all-trans-polyprenyl)benzoate + H(+) = a 2-methoxy-6-(all-trans-polyprenyl)phenol + CO2
- 2-methoxy-6-polyprenyl-1,4-benzoquinol methylase, mitochondrial (EC 2.1.1.201), 16 proteins: a 2-methoxy-6-(all-trans-polyprenyl)benzene-1,4-diol + S-adenosyl-L-methionine = a 5-methoxy-2-methyl-3-(all-trans-polyprenyl)benzene-1,4-diol + S-adenosyl-L-homocysteine + H(+)
- 4-hydroxybenzoate polyprenyltransferase, mitochondrial (EC 2.5.1.39), 12 proteins: an all-trans-polyprenyl diphosphate + 4-hydroxybenzoate = a 4-hydroxy-3-(all-trans-polyprenyl)benzoate + diphosphate
- Ubiquinone biosynthesis monooxygenase COQ6, mitochondrial (EC 1.14.15.45, 1.14.15.46), 10 proteins: 4-hydroxy-3-(all-trans-decaprenyl)benzoate + 2 reduced [2Fe-2S]-[ferredoxin] + O2 + 2 H(+) = 3,4-dihydroxy-5-(all-trans-decaprenyl)benzoate + 2 oxidized [2Fe-2S]-[ferredoxin] + H2O; 2-methoxy-6-(all-trans-decaprenyl)phenol + 2 reduced [2Fe-2S]-[ferredoxin] + O2 + 2 H(+) = 2-methoxy-6-(all-trans-decaprenyl)benzene-1,4-diol + 2 oxidized [2Fe-2S]-[ferredoxin] + H2O
- Ubiquinone biosynthesis O-methyltransferase, mitochondrial (EC 2.1.1.64, 2.1.1.-, 2.1.1.114), 9 proteins: 3,4-dihydroxy-5-(all-trans-decaprenyl)benzoate + S-adenosyl-L-methionine = 4-hydroxy-3-methoxy-5-(all-trans-decaprenyl)benzoate + S-adenosyl-L-homocysteine + H(+); a 3-demethylubiquinone + S-adenosyl-L-methionine = a ubiquinone + S-adenosyl-L-homocysteine; 3-demethylubiquinol-10 + S-adenosyl-L-methionine = ubiquinol-10 + S-adenosyl-L-homocysteine + H(+)
- Ubiquinone biosynthesis protein COQ9, mitochondrial, 8 proteins
- UbiA prenyltransferase domain-containing protein 1 (EC 2.5.1.-, 2.5.1.39), 7 proteins: menadiol + (2E,6E,10E)-geranylgeranyl diphosphate = menaquinol-4 + diphosphate; all-trans-decaprenyl diphosphate + 4-hydroxybenzoate = 4-hydroxy-3-(all-trans-decaprenyl)benzoate + diphosphate
- NADPH-dependent 3-demethoxyubiquinone 3-hydroxylase, mitochondrial (EC 1.14.13.253), 6 proteins: a 5-methoxy-2-methyl-3-(all-trans-polyprenyl)benzoquinone + NADH + O2 = a 3-demethylubiquinone + NAD(+) + H2O
- 3-octaprenyl-4-hydroxybenzoate carboxy-lyase (EC 4.1.1.-), 6 proteins
- Atypical kinase COQ8A, mitochondrial (EC 2.7.-.-), 5 proteins
- NAD(P)H oxidoreductase RTN4IP1, mitochondrial (EC 1.6.5.-), 4 proteins: a 3-demethylubiquinone + NADH + 2 H(+) = a 3-demethylubiquinol + NAD(+); a 3-demethylubiquinone + NADPH + 2 H(+) = a 3-demethylubiquinol + NADP(+); 3-demethylubiquinone-10 + NADH + 2 H(+) = 3-demethylubiquinol-10 + NAD(+); 3-demethylubiquinone-10 + NADPH + 2 H(+) = 3-demethylubiquinol-10 + NADP(+)
- Atypical kinase COQ8B, mitochondrial (EC 2.7.-.-), 4 proteins
- Ubiquinone biosynthesis protein coq-4, mitochondrial (EC 4.1.1.130), 3 proteins: a 4-hydroxy-3-methoxy-5-(all-trans-polyprenyl)benzoate + H(+) = a 2-methoxy-6-(all-trans-polyprenyl)phenol + CO2
- All trans-polyprenyl-diphosphate synthase PDSS2 (EC 2.5.1.91), 3 proteins: 7 isopentenyl diphosphate + (2E,6E)-farnesyl diphosphate = all-trans-decaprenyl diphosphate + 7 diphosphate; 6 isopentenyl diphosphate + (2E,6E)-farnesyl diphosphate = all-trans-nonaprenyl diphosphate + 6 diphosphate
- Ubiquinone biosynthesis protein COQ4 homolog 1, mitochondrial (EC 4.1.1.130), 3 proteins: a 4-hydroxy-3-methoxy-5-(all-trans-polyprenyl)benzoate + H(+) = a 2-methoxy-6-(all-trans-polyprenyl)phenol + CO2
- Ubiquinone biosynthesis protein COQ4 homolog 2, mitochondrial (EC 4.1.1.130), 3 proteins: a 4-hydroxy-3-methoxy-5-(all-trans-polyprenyl)benzoate + H(+) = a 2-methoxy-6-(all-trans-polyprenyl)phenol + CO2
- Probable chorismate pyruvate-lyase 1 (EC 4.1.3.40), 3 proteins: chorismate = 4-hydroxybenzoate + pyruvate
- Probable chorismate pyruvate-lyase 2 (EC 4.1.3.40), 3 proteins: chorismate = 4-hydroxybenzoate + pyruvate
- Ubiquinone biosynthesis accessory factor UbiT, 3 proteins
- Flavin prenyltransferase UbiX (EC 2.5.1.129), 3 proteins: dimethylallyl phosphate + FMNH2 = prenylated FMNH2 + phosphate
- Ubiquinone biosynthesis accessory factor UbiJ, 3 proteins
- 5-demethoxyubiquinone hydroxylase, mitochondrial (EC 1.14.99.60, 1.14.13.253), 2 proteins: a 5-methoxy-2-methyl-3-(all-trans-polyprenyl)benzene-1,4-diol + AH2 + O2 = a 3-demethylubiquinol + A + H2O; a 5-methoxy-2-methyl-3-(all-trans-polyprenyl)benzoquinone + NADH + O2 = a 3-demethylubiquinone + NAD(+) + H2O
- Atypical kinase COQ8, mitochondrial (EC 2.7.-.-), 2 proteins
- Probable hexaprenyl pyrophosphate synthase, mitochondrial (EC 2.5.1.-), 2 proteins
- NAD(P)H oxidoreductase RTN4IP1, mitochondrial (EC 1.6.5.2), 2 proteins: a quinone + NADH + H(+) = a quinol + NAD(+); a quinone + NADPH + H(+) = a quinol + NADP(+)
- All trans-polyprenyl-diphosphate synthase PDSS1 (EC 2.5.1.91), 2 proteins: 7 isopentenyl diphosphate + (2E,6E)-farnesyl diphosphate = all-trans-decaprenyl diphosphate + 7 diphosphate; 6 isopentenyl diphosphate + (2E,6E)-farnesyl diphosphate = all-trans-nonaprenyl diphosphate + 6 diphosphate
- Ubiquinone biosynthesis accessory factor UbiK, 2 proteins
- Protein ABC transporter 1, mitochondrial (EC 2.7.-.-), 1 protein
- Hexaprenyl pyrophosphate synthase, mitochondrial (EC 2.5.1.-), 1 protein
- MIOREX complex component 2, 1 protein
- Ubiquinone biosynthesis monooxygenase COQ6, mitochondrial (EC 1.14.15.45, 1.14.15.46, 3.5.-.-), 1 protein: 4-hydroxy-3-(all-trans-hexaprenyl)benzoate + 2 reduced [2Fe-2S]-[ferredoxin] + O2 + 2 H(+) = 3,4-dihydroxy-5-(all-trans-hexaprenyl)benzoate + 2 oxidized [2Fe-2S]-[ferredoxin] + H2O; 2-methoxy-6-(all-trans-hexaprenyl)phenol + 2 reduced [2Fe-2S]-[ferredoxin] + O2 + 2 H(+) = 2-methoxy-6-(all-trans-hexaprenyl)benzene-1,4-diol + 2 oxidized [2Fe-2S]-[ferredoxin] + H2O; 4-amino-3-(all-trans-hexaprenyl)benzoate + 2 reduced [2Fe-2S]-[ferredoxin] + O2 + 2 H(+) = 4-amino-5-hydroxy-3-(all-trans-hexaprenyl)benzoate + 2 oxidized [2Fe-2S]-[ferredoxin] + H2O; 4-amino-5-hydroxy-3-(all-trans-hexaprenyl)benzoate + 4 reduced [2Fe-2S]-[ferredoxin] + O2 + 5 H(+) = 3,4-dihydroxy-5-(all-trans-hexaprenyl)benzoate + 4 oxidized [2Fe-2S]-[ferredoxin] + NH4(+) + H2O
- Atypical kinase coq-8, mitochondrial (EC 2.7.-.-), 1 protein
- Decaprenyl-diphosphate synthase (EC 2.5.1.91), 1 protein: 7 isopentenyl diphosphate + (2E,6E)-farnesyl diphosphate = all-trans-decaprenyl diphosphate + 7 diphosphate
- Probable ubiquinone biosynthesis protein coq9, mitochondrial, 1 protein
- Ubiquinone biosynthesis protein coq9, mitochondrial, 1 protein
- Decaprenyl-diphosphate synthase subunit 2 (EC 2.5.1.91), 1 protein: 7 isopentenyl diphosphate + (2E,6E)-farnesyl diphosphate = all-trans-decaprenyl diphosphate + 7 diphosphate
- Decaprenyl-diphosphate synthase subunit 1 (EC 2.5.1.91), 1 protein: 7 isopentenyl diphosphate + (2E,6E)-farnesyl diphosphate = all-trans-decaprenyl diphosphate + 7 diphosphate
- Ubiquinone biosynthesis protein COQ9-A, mitochondrial, 1 protein
- Ubiquinone biosynthesis protein COQ9-B, mitochondrial, 1 protein
- Solanesyl-diphosphate synthase 1, mitochondrial (EC 2.5.1.84), 1 protein: 7 isopentenyl diphosphate + (2E)-geranyl diphosphate = all-trans-nonaprenyl diphosphate + 7 diphosphate
- Ubiquinone hydroxylase UbiL (EC 1.14.13.-, 1.14.13.240), 1 protein: a 2-(all-trans-polyprenyl)phenol + NADPH + O2 + H(+) = a 3-(all-trans-polyprenyl)benzene-1,2-diol + NADP(+) + H2O
- 2-octaprenyl-6-methoxyphenol hydroxylase (EC 1.14.13.-), 1 protein
- 2-octaprenylphenol hydroxylase (EC 1.14.13.240), 1 protein: 2-all-trans-octaprenylphenol + NADPH + O2 + H(+) = 3-(all-trans-octaprenyl)benzene-1,2-diol + NADP(+) + H2O; a 2-(all-trans-polyprenyl)phenol + NADPH + O2 + H(+) = a 3-(all-trans-polyprenyl)benzene-1,2-diol + NADP(+) + H2O
- Ubiquinone biosynthesis hydroxylase UbiU (EC 1.97.1.15), 1 protein: a 2-(all-trans-polyprenyl)phenol + prephenate + A + H(+) = a 3-(all-trans-polyprenyl)benzene-1,2-diol + 3-phenylpyruvate + AH2 + CO2; a 2-methoxy-6-(all-trans-polyprenyl)phenol + prephenate + A + H(+) = a 2-methoxy-6-(all-trans-polyprenyl)benzene-1,4-diol + 3-phenylpyruvate + AH2 + CO2; a 5-methoxy-2-methyl-3-(all-trans-polyprenyl)benzene-1,4-diol + prephenate + A + H(+) = a 3-demethylubiquinol + 3-phenylpyruvate + AH2 + CO2; 2-all-trans-octaprenylphenol + prephenate + A + H(+) = 3-(all-trans-octaprenyl)benzene-1,2-diol + 3-phenylpyruvate + AH2 + CO2; 2-methoxy-6-(all-trans-octaprenyl)phenol + prephenate + A + H(+) = 2-methoxy-6-(all-trans-octaprenyl)benzene-1,4-diol + 3-phenylpyruvate + AH2 + CO2; 5-methoxy-2-methyl-3-(all-trans-octaprenyl)benzene-1,4-diol + prephenate + A + H(+) = 3-demethylubiquinol-8 + 3-phenylpyruvate + AH2 + CO2
- Ubiquinone biosynthesis hydroxylase UbiV (EC 1.97.1.15), 1 protein: a 2-(all-trans-polyprenyl)phenol + prephenate + A + H(+) = a 3-(all-trans-polyprenyl)benzene-1,2-diol + 3-phenylpyruvate + AH2 + CO2; a 2-methoxy-6-(all-trans-polyprenyl)phenol + prephenate + A + H(+) = a 2-methoxy-6-(all-trans-polyprenyl)benzene-1,4-diol + 3-phenylpyruvate + AH2 + CO2; a 5-methoxy-2-methyl-3-(all-trans-polyprenyl)benzene-1,4-diol + prephenate + A + H(+) = a 3-demethylubiquinol + 3-phenylpyruvate + AH2 + CO2; 2-all-trans-octaprenylphenol + prephenate + A + H(+) = 3-(all-trans-octaprenyl)benzene-1,2-diol + 3-phenylpyruvate + AH2 + CO2; 2-methoxy-6-(all-trans-octaprenyl)phenol + prephenate + A + H(+) = 2-methoxy-6-(all-trans-octaprenyl)benzene-1,4-diol + 3-phenylpyruvate + AH2 + CO2; 5-methoxy-2-methyl-3-(all-trans-octaprenyl)benzene-1,4-diol + prephenate + A + H(+) = 3-demethylubiquinol-8 + 3-phenylpyruvate + AH2 + CO2
- Ubiquinone hydroxylase UbiM (EC 1.14.13.-, 1.14.13.240, 1.14.99.60), 1 protein: a 2-(all-trans-polyprenyl)phenol + NADPH + O2 + H(+) = a 3-(all-trans-polyprenyl)benzene-1,2-diol + NADP(+) + H2O; a 5-methoxy-2-methyl-3-(all-trans-polyprenyl)benzene-1,4-diol + AH2 + O2 = a 3-demethylubiquinol + A + H2O
Regulators:
- Probable protein kinase UbiB (EC 2.7.-.-), 158 proteins
